amyloid-like protein 2
KEGG ortholog K08117
Symbol: APLP2

Functional classification
* KEGG Orthology (KO) > Brite Hierarchies > Protein families: metabolism > Peptidases and inhibitors
* KEGG Orthology (KO) > Brite Hierarchies > Protein families: signaling and cellular processes > Proteoglycans
* Peptidases and inhibitors > Peptidase inhibitors > Family I2: Kunitz - BPTI family
* Proteoglycans > Cell surface proteoglycans > Others

Genes in model organisms
* Homo sapiens (human): APLP2
* Mus musculus (house mouse): Aplp2
* Rattus norvegicus (rat): Aplp2
* Danio rerio (zebrafish): aplp2

Cross-references
* GO: 0004867

References
* Sprecher CA et al. Molecular cloning of the cDNA for a human amyloid precursor protein homolog: evidence for a multigene family. Biochemistry 32:4481-6 (1993) PMID:8485127
* Cappai R et al. The amyloid precursor protein (APP) of Alzheimer disease and its paralog, APLP2, modulate the Cu/Zn-Nitric Oxide-catalyzed degradation of glypican-1 heparan sulfate in vivo. J Biol Chem 280:13913-20 (2005) doi:10.1074/jbc.M409179200
